direct black 3
Oncorhynchus mykiss, Comparative Toxicogenomics Database, MeSH C015844

Effects on cell and tissue processes:
- direct black 3 results in increased cellular response to DNA damage stimulus, in Gonads, Cell Line (PMID 29935967)
